Glyoxylate Biosynthesis 7 in an organism that the file does not name
Subsystem of OptFlux repository model iSR432, a genome-scale metabolic model of an organism that the file does not name. It holds 1 reaction.

1. _2-dehydro-3-deoxy-phosphogluconatealdolase, EC 4.1.1.3
   4 Hydroxy 2 oxoglutarate C5H4O6 <=> Glyoxylate + Pyruvate  (cytosol)